Organism: Mus musculus

Receptors in cell-cell communication lists:
1. Sdc2 (Syndecan-2): listed by Baccin 2020, Cain 2020, ConnectomeDB2025, LIANA mouse consensus, Skelly 2018; inferred from the human pair; secreted ligand; curators' verdict: not expressed; PMID 11373281
2. Cd44 (CD44 antigen): listed by CellChatDB v2, LIANA mouse consensus; LAMININ signalling; ecm-receptor; KEGG: mmu04512
3. Dag1 (Dystroglycan 1): listed by CellChatDB v2, LIANA mouse consensus; LAMININ signalling; ecm-receptor; KEGG: mmu04512
4. Itga2+Itgb1: listed by CellChatDB v2, LIANA mouse consensus; LAMININ signalling; ecm-receptor; KEGG: mmu04512
5. Itga3+Itgb1: listed by CellChatDB v2, LIANA mouse consensus; LAMININ signalling; ecm-receptor; KEGG: mmu04512
6. Itga6+Itgb1: listed by CellChatDB v2, LIANA mouse consensus; LAMININ signalling; ecm-receptor; KEGG: mmu04512
7. Itga6+Itgb4: listed by CellChatDB v2, LIANA mouse consensus; LAMININ signalling; ecm-receptor; KEGG: mmu04512
8. Itga7+Itgb1: listed by CellChatDB v2, LIANA mouse consensus; LAMININ signalling; ecm-receptor; KEGG: mmu04512
9. Itga9+Itgb1: listed by CellChatDB v2, LIANA mouse consensus; LAMININ signalling; ecm-receptor; KEGG: mmu04512
10. Itgav+Itgb8: listed by CellChatDB v2, LIANA mouse consensus; LAMININ signalling; ecm-receptor; KEGG: mmu04512
11. Itgb4 (Integrin beta-4): listed by CellTalkDB, ConnectomeDB2025; inferred from the human pair; PMID 9118224, 16413178, 16571677
12. Itga1+Itgb1: listed by CellChatDB v2; LAMININ signalling; ecm-receptor; KEGG: mmu04512
13. Itga3 (Integrin alpha-3): listed by ConnectomeDB2025; PMID 16413178, 16571677, 23236172
14. Itga6 (Integrin alpha-6): listed by ConnectomeDB2025; inferred from the human pair; PMID 12123670, 16413178
15. Itgb1 (Integrin beta-1): listed by ConnectomeDB2025; inferred from the human pair; PMID 12123670, 16413178, 2032285
16. Sdc4 (Syndecan-4): listed by ConnectomeDB2025; inferred from the human pair; PMID 11373281
17. Sv2a (Synaptic vesicle glycoprotein 2A): listed by CellChatDB v2; LAMININ signalling; ecm-receptor; KEGG: mmu04512
18. Sv2b (Synaptic vesicle glycoprotein 2B): listed by CellChatDB v2; LAMININ signalling; ecm-receptor; KEGG: mmu04512
19. Sv2c (Synaptic vesicle glycoprotein 2C): listed by CellChatDB v2; LAMININ signalling; ecm-receptor; KEGG: mmu04512

Ligand: Lama3
Protein name: Laminin subunit alpha-3